retinol binding protein 2
KEGG ortholog K14622
Symbol: RBP2, CRBP2

## Pathways
Vitamin digestion and absorption (map04977)

## Genes in model organisms
Homo sapiens (human): RBP2
Mus musculus (house mouse): Rbp2
Rattus norvegicus (rat): Rbp2
Danio rerio (zebrafish): rbp2a

## Cross-references
GO: 0019841

## References
Harrison EH. Mechanisms of digestion and absorption of dietary vitamin A. Annu Rev Nutr 25:87-103 (2005) PMID:16011460
